Enzyme class EC 4.2.1.-: Lyases > Carbon-oxygen lyases > Hydro-lyases

Members:

- EC 4.2.1.1: carbonic anhydrase. hydrogencarbonate + H(+) = CO2 + H2O
- EC 4.2.1.2: fumarate hydratase. (S)-malate = fumarate + H2O
- EC 4.2.1.3: aconitate hydratase. citrate = D-threo-isocitrate
- EC 4.2.1.4: Transferred entry: 4.2.1.3 (aconitate hydratase)
- EC 4.2.1.5: arabinonate dehydratase. D-arabinonate = 2-dehydro-3-deoxy-D-arabinonate + H2O
- EC 4.2.1.6: galactonate dehydratase. D-galactonate = 2-dehydro-3-deoxy-D-galactonate + H2O
- EC 4.2.1.7: altronate dehydratase. D-altronate = 2-dehydro-3-deoxy-D-gluconate + H2O
- EC 4.2.1.8: mannonate dehydratase. D-mannonate = 2-dehydro-3-deoxy-D-gluconate + H2O
- EC 4.2.1.9: dihydroxy-acid dehydratase. (2R)-2,3-dihydroxy-3-methylbutanoate = 3-methyl-2-oxobutanoate + H2O
- EC 4.2.1.10: 3-dehydroquinate dehydratase. 3-dehydroquinate = 3-dehydroshikimate + H2O
- EC 4.2.1.11: phosphopyruvate hydratase. (2R)-2-phosphoglycerate = phosphoenolpyruvate + H2O
- EC 4.2.1.12: phosphogluconate dehydratase. 6-phospho-D-gluconate = 2-dehydro-3-deoxy-6-phospho-D-gluconate + H2O
- EC 4.2.1.13: Transferred entry: 4.3.1.17 (L-serine ammonia-lyase)
- EC 4.2.1.14: Transferred entry: 4.3.1.18 (D-serine ammonia-lyase)
- EC 4.2.1.15: Transferred entry: 4.4.1.1 (cystathionine gamma-lyase)
- EC 4.2.1.16: Transferred entry: 4.3.1.19 (threonine ammonia-lyase)
- EC 4.2.1.17: enoyl-CoA hydratase. (1) a 4-saturated-(3S)-3-hydroxyacyl-CoA = a (3E)-enoyl-CoA + H2O. (2) a (3S)-3-hydroxyacyl-CoA = a (2E)-enoyl-CoA + H2O
- EC 4.2.1.18: methylglutaconyl-CoA hydratase. (3S)-3-hydroxy-3-methylglutaryl-CoA = 3-methyl-(2E)-glutaconyl-CoA + H2O
- EC 4.2.1.19: imidazoleglycerol-phosphate dehydratase. D-erythro-1-(imidazol-4-yl)glycerol 3-phosphate = 3-(imidazol-4-yl)-2-oxopropyl phosphate + H2O
- EC 4.2.1.20: tryptophan synthase. (1S,2R)-1-C-(indol-3-yl)glycerol 3-phosphate + L-serine = D-glyceraldehyde 3-phosphate + L-tryptophan + H2O
- EC 4.2.1.21: Transferred entry: 4.2.1.22 (cystathionine beta-synthase)
- EC 4.2.1.22: cystathionine beta-synthase. L-homocysteine + L-serine = L,L-cystathionine + H2O
- EC 4.2.1.23: Deleted entry
- EC 4.2.1.24: porphobilinogen synthase. 2 5-aminolevulinate = porphobilinogen + 2 H2O + H(+)
- EC 4.2.1.25: L-arabinonate dehydratase. L-arabinonate = 2-dehydro-3-deoxy-L-arabinonate + H2O
- EC 4.2.1.26: Transferred entry: 4.3.1.9 (glucosaminate ammonia-lyase)
- EC 4.2.1.27: acetylenecarboxylate hydratase. 3-oxopropanoate = propynoate + H2O
- EC 4.2.1.28: propanediol dehydratase. propane-1,2-diol = propanal + H2O
- EC 4.2.1.29: Transferred entry: 4.99.1.6 (Transferred entry: 4.8.1.3)
- EC 4.2.1.30: glycerol dehydratase. glycerol = 3-hydroxypropanal + H2O
- EC 4.2.1.31: maleate hydratase. (R)-malate = maleate + H2O
- EC 4.2.1.32: L(+)-tartrate dehydratase. (2R,3R)-tartrate = oxaloacetate + H2O
- EC 4.2.1.33: 3-isopropylmalate dehydratase. (2R,3S)-3-isopropylmalate = (2S)-2-isopropylmalate
- EC 4.2.1.34: (S)-2-methylmalate dehydratase. (3S)-citramalate = mesaconate + H2O
- EC 4.2.1.35: (R)-2-methylmalate dehydratase. (3R)-citramalate = 2-methylmaleate + H2O
- EC 4.2.1.36: homoaconitate hydratase. (2R,3S)-homoisocitrate = cis-homoaconitate + H2O
- EC 4.2.1.37: Transferred entry: 3.3.2.4 (trans-epoxysuccinate hydrolase)
- EC 4.2.1.38: Transferred entry: 4.3.1.20 (erythro-3-hydroxy-L-aspartate ammonia-lyase)
- EC 4.2.1.39: gluconate dehydratase. D-gluconate = 2-dehydro-3-deoxy-D-gluconate + H2O
- EC 4.2.1.40: glucarate dehydratase. D-glucarate = 5-dehydro-4-deoxy-D-glucarate + H2O
- EC 4.2.1.41: 5-dehydro-4-deoxyglucarate dehydratase. 5-dehydro-4-deoxy-D-glucarate + H(+) = 2,5-dioxopentanoate + CO2 + H2O
- EC 4.2.1.42: galactarate dehydratase. galactarate = 5-dehydro-4-deoxy-D-glucarate + H2O
- EC 4.2.1.43: 2-dehydro-3-deoxy-L-arabinonate dehydratase. 2-dehydro-3-deoxy-L-arabinonate = 2,5-dioxopentanoate + H2O
- EC 4.2.1.44: myo-inosose-2 dehydratase. scyllo-inosose = 3D-3,5/4-trihydroxycyclohexane-1,2-dione + H2O
- EC 4.2.1.45: CDP-glucose 4,6-dehydratase. CDP-D-glucose = CDP-4-dehydro-6-deoxy-D-glucose + H2O
- EC 4.2.1.46: dTDP-glucose 4,6-dehydratase. dTDP-alpha-D-glucose = dTDP-4-dehydro-6-deoxy-alpha-D-glucose + H2O
- EC 4.2.1.47: GDP-mannose 4,6-dehydratase. GDP-alpha-D-mannose = GDP-4-dehydro-alpha-D-rhamnose + H2O
- EC 4.2.1.48: D-glutamate cyclase. D-glutamate = 5-oxo-D-proline + H2O
- EC 4.2.1.49: urocanate hydratase. 4-imidazolone-5-propanoate = trans-urocanate + H2O
- EC 4.2.1.50: pyrazolylalanine synthase. pyrazole + L-serine = 3-(pyrazol-1-yl)-L-alanine + H2O
- EC 4.2.1.51: prephenate dehydratase. prephenate + H(+) = 3-phenylpyruvate + CO2 + H2O
- EC 4.2.1.52: Transferred entry: 4.3.3.7 (4-hydroxy-tetrahydrodipicolinate synthase)
- EC 4.2.1.53: oleate hydratase. (R)-10-hydroxyoctadecanoate = (9Z)-octadecenoate + H2O
- EC 4.2.1.54: lactoyl-CoA dehydratase. (R)-lactoyl-CoA = acryloyl-CoA + H2O
- EC 4.2.1.55: 3-hydroxybutyryl-CoA dehydratase. (3R)-3-hydroxybutanoyl-CoA = (2E)-butenoyl-CoA + H2O
- EC 4.2.1.56: itaconyl-CoA hydratase. (3S)-citramalyl-CoA = itaconyl-CoA + H2O
- EC 4.2.1.57: isohexenylglutaconyl-CoA hydratase. 3-hydroxy-3-(4-methylpent-3-en-1-yl)glutaryl-CoA = 3-(4-methylpent-3-en-1-yl)pent-2-enedioyl-CoA + H2O
- EC 4.2.1.58: Transferred entry: 4.2.1.59 (3-hydroxyacyl-[acyl-carrier-protein] dehydratase)
- EC 4.2.1.59: 3-hydroxyacyl-[acyl-carrier-protein] dehydratase. a (3R)-hydroxyacyl-[ACP] = a (2E)-enoyl-[ACP] + H2O
- EC 4.2.1.60: Transferred entry: 4.2.1.59 (3-hydroxyacyl-[acyl-carrier-protein] dehydratase)
- EC 4.2.1.61: Transferred entry: 4.2.1.59 (3-hydroxyacyl-[acyl-carrier-protein] dehydratase)
- EC 4.2.1.62: 5alpha-hydroxysteroid dehydratase. 5alpha-ergosta-7,22-diene-3beta,5-diol = ergosterol + H2O
- EC 4.2.1.63: Transferred entry: 3.3.2.9 (microsomal epoxide hydrolase) and 3.3.2.10 (soluble epoxide hydrolase)
- EC 4.2.1.64: Transferred entry: 3.3.2.9 (microsomal epoxide hydrolase) and 3.3.2.10 (soluble epoxide hydrolase)
- EC 4.2.1.65: 3-cyanoalanine hydratase. L-asparagine = 3-cyano-L-alanine + H2O
- EC 4.2.1.66: cyanide hydratase. formamide = hydrogen cyanide + H2O
- EC 4.2.1.67: D-fuconate dehydratase. D-fuconate = 2-dehydro-3-deoxy-D-fuconate + H2O
- EC 4.2.1.68: L-fuconate dehydratase. L-fuconate = 2-dehydro-3-deoxy-L-fuconate + H2O
- EC 4.2.1.69: cyanamide hydratase. urea = cyanamide + H2O
- EC 4.2.1.70: pseudouridylate synthase. D-ribose 5-phosphate + uracil = psi-UMP + H2O
- EC 4.2.1.71: Transferred entry: 4.2.1.27 (acetylenecarboxylate hydratase)
- EC 4.2.1.72: Transferred entry: 4.1.1.78 (acetylenedicarboxylate decarboxylase)
- EC 4.2.1.73: protoaphin-aglucone dehydratase (cyclizing). protoaphin aglucone = xanthoaphin + H2O
- EC 4.2.1.74: medium-chain-enoyl-CoA hydratase. a medium-chain (3S)-3-hydroxyacyl-CoA = a medium-chain (2E)-enoyl-CoA + H2O
- EC 4.2.1.75: uroporphyrinogen-III synthase. hydroxymethylbilane = uroporphyrinogen III + H2O
- EC 4.2.1.76: UDP-glucose 4,6-dehydratase. UDP-alpha-D-glucose = UDP-4-dehydro-6-deoxy-alpha-D-glucose + H2O
- EC 4.2.1.77: trans-L-3-hydroxyproline dehydratase. trans-3-hydroxy-L-proline = 1-pyrroline-2-carboxylate + H2O
- EC 4.2.1.78: Transferred entry: 3.5.99.14 ((S)-norcoclaurine synthase)
- EC 4.2.1.79: 2-methylcitrate dehydratase. (2S,3S)-2-methylcitrate = 2-methyl-cis-aconitate + H2O
- EC 4.2.1.80: 2-oxopent-4-enoate hydratase. (S)-4-hydroxy-2-oxopentanoate = (2Z)-2-hydroxypenta-2,4-dienoate + H2O
- EC 4.2.1.81: D(-)-tartrate dehydratase. (S,S)-tartrate = oxaloacetate + H2O
- EC 4.2.1.82: xylonate dehydratase. D-xylonate = 2-dehydro-3-deoxy-D-arabinonate + H2O
- EC 4.2.1.83: 4-oxalmesaconate hydratase. 2-hydroxy-4-oxobutane-1,2,4-tricarboxylate = 4-carboxy-2-hydroxy-cis,cis-muconate + H2O
- EC 4.2.1.84: nitrile hydratase. an aliphatic primary amide = an aliphatic nitrile + H2O
- EC 4.2.1.85: dimethylmaleate hydratase. (2R,3S)-2,3-dimethylmalate = dimethylmaleate + H2O
- EC 4.2.1.86: Transferred entry: 4.2.1.98 (16alpha-hydroxyprogesterone dehydratase)
- EC 4.2.1.87: octopamine dehydratase. (R)-octopamine = (4-hydroxyphenyl)acetaldehyde + NH4(+)
- EC 4.2.1.88: synephrine dehydratase. (R)-synephrine = (4-hydroxyphenyl)acetaldehyde + methylamine
- EC 4.2.1.89: Transferred entry: 2.8.3.21 (L-carnitine CoA-transferase) and 4.2.1.149 (crotonobetainyl-CoA hydratase)
- EC 4.2.1.90: L-rhamnonate dehydratase. L-rhamnonate = 2-dehydro-3-deoxy-L-rhamnonate + H2O
- EC 4.2.1.91: arogenate dehydratase. L-arogenate + H(+) = L-phenylalanine + CO2 + H2O
- EC 4.2.1.92: hydroperoxide dehydratase. (13S)-hydroperoxy-(9Z,11E,15Z)-octadecatrienoate = (9Z,13S,15Z)-12,13-epoxyoctadeca-9,11,15-trienoate + H2O
- EC 4.2.1.93: ATP-dependent NAD(P)H-hydrate dehydratase. (1) (6S)-NADHX + ATP = ADP + phosphate + NADH + H(+). (2) (6S)-NADPHX + ATP = ADP + phosphate + NADPH + H(+)
- EC 4.2.1.94: scytalone dehydratase. scytalone = 1,3,8-trihydroxynaphthalene + H2O
- EC 4.2.1.95: kievitone hydratase. kievitone hydrate = kievitone + H2O
- EC 4.2.1.96: 4a-hydroxytetrahydrobiopterin dehydratase. (4aS,6R)-4a-hydroxy-L-erythro-5,6,7,8-tetrahydrobiopterin = (6R)-L-erythro-6,7-dihydrobiopterin + H2O
- EC 4.2.1.97: phaseollidin hydratase. phaseollidin hydrate = phaseollidin + H2O
- EC 4.2.1.98: 16alpha-hydroxyprogesterone dehydratase. 16alpha-hydroxyprogesterone = 16,17-didehydroprogesterone + H2O
- EC 4.2.1.99: 2-methylisocitrate dehydratase. (2S,3R)-3-hydroxybutane-1,2,3-tricarboxylate = 2-methyl-cis-aconitate + H2O
- EC 4.2.1.100: cyclohexa-1,5-dienecarbonyl-CoA hydratase. cyclohexa-1,5-diene-1-carbonyl-CoA + H2O = 6-hydroxycyclohex-1-ene-1-carbonyl-CoA
- EC 4.2.1.101: Transferred entry: 4.1.2.61 (feruloyl-CoA hydratase/lyase)
- EC 4.2.1.102: Transferred entry: 4.2.1.100 (cyclohexa-1,5-dienecarbonyl-CoA hydratase)
- EC 4.2.1.103: cyclohexyl-isocyanide hydratase. N-cyclohexylformamide = cyclohexyl isocyanide + H2O
- EC 4.2.1.104: cyanase. cyanate + hydrogencarbonate + 3 H(+) = NH4(+) + 2 CO2
- EC 4.2.1.105: 2-hydroxyisoflavanone dehydratase. (1) (2R,3S)-2,4',7-trihydroxyisoflavanone = daidzein + H2O + H(+). (2) 2-hydroxy-2,3-dihydrogenistein = genistein + H2O + H(+)
- EC 4.2.1.106: bile-acid 7alpha-dehydratase. 7alpha,12alpha-dihydroxy-3-oxochol-4-en-24-oyl-CoA = 12alpha-hydroxy-3-oxochola-4,6-dien-24-oyl-CoA + H2O
- EC 4.2.1.107: 3alpha,7alpha,12alpha-trihydroxy-5beta-cholest-24-enoyl-CoA hydratase. (24R,25R)-3alpha,7alpha,12alpha,24-tetrahydroxy-5beta-cholestan-26-oyl-CoA = (24E)-3alpha,7alpha,12alpha-trihydroxy-5beta-cholest-24-en-26-oyl-CoA + H2O
- EC 4.2.1.108: ectoine synthase. (2S)-4-acetamido-2-aminobutanoate = L-ectoine + H2O
- EC 4.2.1.109: methylthioribulose 1-phosphate dehydratase. 5-(methylsulfanyl)-D-ribulose 1-phosphate = 5-methylsulfanyl-2,3-dioxopentyl phosphate + H2O
- EC 4.2.1.110: aldos-2-ulose dehydratase. 1,5-anhydro-D-fructose = microthecin + H2O
- EC 4.2.1.111: 1,5-anhydro-D-fructose dehydratase. 1,5-anhydro-D-fructose = ascopyrone M + H2O
- EC 4.2.1.112: acetylene hydratase. acetaldehyde = acetylene + H2O
- EC 4.2.1.113: o-succinylbenzoate synthase. (1R,6R)-6-hydroxy-2-succinyl-cyclohexa-2,4-diene-1-carboxylate = 2-succinylbenzoate + H2O
- EC 4.2.1.114: methanogen homoaconitase. (2R)-homocitrate = (2R,3S)-homoisocitrate
- EC 4.2.1.115: UDP-N-acetylglucosamine 4,6-dehydratase (inverting). UDP-N-acetyl-alpha-D-glucosamine = UDP-2-acetamido-2,6-dideoxy-beta-L-arabino-hex-4-ulose + H2O
- EC 4.2.1.116: 3-hydroxypropionyl-CoA dehydratase. 3-hydroxypropanoyl-CoA = acryloyl-CoA + H2O
- EC 4.2.1.117: 2-methylcitrate dehydratase (2-methyl-trans-aconitate forming). (2S,3S)-2-methylcitrate = 2-methyl-trans-aconitate + H2O
- EC 4.2.1.118: 3-dehydroshikimate dehydratase. 3-dehydroshikimate = 3,4-dihydroxybenzoate + H2O
- EC 4.2.1.119: enoyl-CoA hydratase 2. a (3R)-3-hydroxyacyl-CoA = a (2E)-enoyl-CoA + H2O
- EC 4.2.1.120: 4-hydroxybutanoyl-CoA dehydratase. 4-hydroxybutanoyl-CoA = (2E)-butenoyl-CoA + H2O
- EC 4.2.1.121: colneleate synthase. (9S)-hydroperoxy-(10E,12Z)-octadecadienoate = colneleate + H2O
- EC 4.2.1.122: tryptophan synthase (indole-salvaging). indole + L-serine = L-tryptophan + H2O
- EC 4.2.1.123: tetrahymanol synthase. tetrahymanol = squalene + H2O
- EC 4.2.1.124: arabidiol synthase. arabidiol = (S)-2,3-epoxysqualene + H2O
- EC 4.2.1.125: dammarenediol II synthase. dammarenediol-II = (S)-2,3-epoxysqualene + H2O
- EC 4.2.1.126: N-acetylmuramic acid 6-phosphate etherase. N-acetyl-D-muramate 6-phosphate + H2O = N-acetyl-D-glucosamine 6-phosphate + (R)-lactate
- EC 4.2.1.127: linalool dehydratase. (S)-linalool = beta-myrcene + H2O
- EC 4.2.1.128: lupan-3beta,20-diol synthase. lupan-3beta,20-diol = (S)-2,3-epoxysqualene + H2O
- EC 4.2.1.129: squalene--hopanol cyclase. squalene + H2O = hopan-22-ol
- EC 4.2.1.130: D-lactate dehydratase. methylglyoxal + H2O = (R)-lactate + H(+)
- EC 4.2.1.131: carotenoid 1,2-hydratase. (1) rhodopin = all-trans-lycopene + H2O. (2) 1,1'-dihydroxy-1,1',2,2'-tetrahydrolycopene = rhodopin + H2O
- EC 4.2.1.132: 2-hydroxyhexa-2,4-dienoate hydratase. (2Z,4Z)-2-hydroxyhexa-2,4-dienoate + H2O = 4-hydroxy-2-oxohexanoate
- EC 4.2.1.133: copal-8-ol diphosphate hydratase. (2E,6E,10E)-geranylgeranyl diphosphate + H2O = 8-hydroxycopalyl diphosphate
- EC 4.2.1.134: very-long-chain (3R)-3-hydroxyacyl-CoA dehydratase. a very-long-chain (3R)-3-hydroxyacyl-CoA = a very-long-chain (2E)-enoyl-CoA + H2O
- EC 4.2.1.135: UDP-N-acetylglucosamine 4,6-dehydratase (configuration-retaining). UDP-N-acetyl-alpha-D-glucosamine = UDP-2-acetamido-2,6-dideoxy-alpha-D-xylo-hex-4-ulose + H2O
- EC 4.2.1.136: ADP-dependent NAD(P)H-hydrate dehydratase. (1) (6S)-NADHX + ADP = AMP + phosphate + NADH + H(+). (2) (6S)-NADPHX + ADP = AMP + phosphate + NADPH + H(+)
- EC 4.2.1.137: sporulenol synthase. sporulenol = (R)-tetraprenyl-beta-curcumene + H2O
- EC 4.2.1.138: (+)-caryolan-1-ol synthase. (+)-(E)-beta-caryophyllene + H2O = (+)-caryolan-1-ol
- EC 4.2.1.139: pterocarpan synthase. a (4R)-4,2'-dihydroxyisoflavan = a pterocarpan + H2O
- EC 4.2.1.140: gluconate/galactonate dehydratase. (1) D-gluconate = 2-dehydro-3-deoxy-D-gluconate + H2O. (2) D-galactonate = 2-dehydro-3-deoxy-D-galactonate + H2O
- EC 4.2.1.141: 2-dehydro-3-deoxy-D-arabinonate dehydratase. 2-dehydro-3-deoxy-D-arabinonate = 2,5-dioxopentanoate + H2O
- EC 4.2.1.142: 5'-oxoaverantin cyclase. (S)-5'-oxoaverantin + H(+) = (1'S,5'S)-averufin + H2O
- EC 4.2.1.143: versicolorin B synthase. (2S-3S)-versiconal hemiacetal = versicolorin B + H2O
- EC 4.2.1.144: 3-amino-5-hydroxybenzoate synthase. 5-deoxy-5-amino-3-dehydroshikimate = 3-amino-5-hydroxybenzoate + H2O + H(+)
- EC 4.2.1.145: capreomycidine synthase. (2S,3S)-hydroxyarginine = (2S,3R)-capreomycidine + H2O
- EC 4.2.1.146: L-galactonate dehydratase. L-galactonate = 2-dehydro-3-deoxy-L-galactonate + H2O
- EC 4.2.1.147: 5,6,7,8-tetrahydromethanopterin hydro-lyase. 5,6,7,8-tetrahydromethanopterin + formaldehyde = 5,10-methylenetetrahydromethanopterin + H2O
- EC 4.2.1.148: 2-methylfumaryl-CoA hydratase. (2R,3S)-beta-methylmalyl-CoA = 2-methylfumaryl-CoA + H2O
- EC 4.2.1.149: crotonobetainyl-CoA hydratase. (R)-carnitinyl-CoA = crotonobetainyl-CoA + H2O
- EC 4.2.1.150: short-chain-enoyl-CoA hydratase. a short-chain (3S)-3-hydroxyacyl-CoA = a short-chain (2E)-enoyl-CoA + H2O
- EC 4.2.1.151: chorismate dehydratase. chorismate = 3-[(1-carboxyvinyl)-oxy]benzoate + H2O
- EC 4.2.1.152: hydroperoxy icosatetraenoate dehydratase. a hydroperoxyeicosatetraenoate = an oxoeicosatetraenoate + H2O
- EC 4.2.1.153: 3-methylfumaryl-CoA hydratase. (3S)-citramalyl-CoA = 3-methylfumaryl-CoA + H2O
- EC 4.2.1.154: tetracenomycin F2 cyclase. tetracenomycin F2 + H(+) = tetracenomycin F1 + H2O
- EC 4.2.1.155: methylthioacryloyl-CoA hydratase. 3-(methylsulfanyl)acryloyl-CoA + 2 H2O = methanethiol + acetaldehyde + CO2 + CoA
- EC 4.2.1.156: L-talarate dehydratase. L-altrarate = 5-dehydro-4-deoxy-D-glucarate + H2O
- EC 4.2.1.157: (R)-2-hydroxyisocaproyl-CoA dehydratase. (R)-2-hydroxy-4-methylpentanoyl-CoA = 4-methylpent-2-enoyl-CoA + H2O
- EC 4.2.1.158: galactarate dehydratase (D-threo-forming). galactarate = (2S,3R)-dihydroxy-5-oxohexanedioate + H2O
- EC 4.2.1.159: dTDP-4-dehydro-6-deoxy-alpha-D-glucopyranose 2,3-dehydratase. dTDP-4-dehydro-6-deoxy-alpha-D-glucose = dTDP-3,4-didehydro-2,6-dideoxy-alpha-D-glucose + H2O
- EC 4.2.1.160: 2,5-diamino-6-(5-phospho-D-ribosylamino)pyrimidin-4(3H)-one isomerase/dehydratase. 2,5-diamino-6-(1-D-ribosylamino)pyrimidin-4(3H)-one 5'-phosphate = 7,8-dihydroneopterin 3'-phosphate + H2O
- EC 4.2.1.161: bisanhydrobacterioruberin hydratase. bacterioruberin = bisanhydrobacterioruberin + 2 H2O
- EC 4.2.1.162: 6-deoxy-6-sulfo-D-gluconate dehydratase. 6-deoxy-6-sulfo-D-gluconate = 2-dehydro-3,6-dideoxy-6-sulfo-D-gluconate + H2O
- EC 4.2.1.163: 2-oxo-hept-4-ene-1,7-dioate hydratase. (4Z)-2-oxohept-4-enedioate + H2O = (4S)-4-hydroxy-2-oxoheptanedioate
- EC 4.2.1.164: dTDP-4-dehydro-2,6-dideoxy-D-glucose 3-dehydratase. dTDP-4-dehydro-2,6-dideoxy-alpha-D-glucose + 2 reduced [2Fe-2S]-[ferredoxin] + 2 H(+) = dTDP-4-dehydro-2,3,6-trideoxy-alpha-D-hexopyranose + 2 oxidized [2Fe-2S]-[ferredoxin] + H2O
- EC 4.2.1.165: chlorophyllide a 3(1)-hydratase. (1) 3-devinyl-3-(1-hydroxyethyl)chlorophyllide a = chlorophyllide a + H2O. (2) 3-deacetyl-3-(1-hydroxyethyl)bacteriochlorophyllide a = 3-deacetyl-3-vinylbacteriochlorophyllide a + H2O
- EC 4.2.1.166: phosphinomethylmalate isomerase. phosphinomethylmalate = phosphinomethylisomalate
- EC 4.2.1.167: (R)-2-hydroxyglutaryl-CoA dehydratase. (R)-2-hydroxyglutaryl-CoA = (2E)-glutaconyl-CoA + H2O
- EC 4.2.1.168: GDP-4-dehydro-6-deoxy-alpha-D-mannose 3-dehydratase. GDP-4-dehydro-alpha-D-rhamnose + L-glutamate = GDP-4-dehydro-3,6-dideoxy-alpha-D-mannose + 2-oxoglutarate + NH4(+)
- EC 4.2.1.169: 3-vinylbacteriochlorophyllide d 3(1)-hydratase. a bacteriochlorophyllide d = a 3-vinylbacteriochlorophyllide d + H2O
- EC 4.2.1.170: 2-(omega-methylthio)alkylmalate dehydratase. (1) a 2-(omega-methylsulfanyl)alkylmalate = a 2-(omega-methylsulfanyl)alkylmaleate + H2O. (2) a 3-(omega-methylsulfanyl)alkylmalate = a 2-(omega-methylsulfanyl)alkylmaleate + H2O
- EC 4.2.1.171: cis-L-3-hydroxyproline dehydratase. cis-3-hydroxy-L-proline = 1-pyrroline-2-carboxylate + H2O
- EC 4.2.1.172: trans-4-hydroxy-L-proline dehydratase. trans-4-hydroxy-L-proline = (S)-1-pyrroline-5-carboxylate + H2O + H(+)
- EC 4.2.1.173: ent-8alpha-hydroxylabd-13-en-15-yl diphosphate synthase. ent-8alpha-hydroxylabd-13-en-15-yl diphosphate = (2E,6E,10E)-geranylgeranyl diphosphate + H2O
- EC 4.2.1.174: peregrinol diphosphate synthase. peregrinol diphosphate = (2E,6E,10E)-geranylgeranyl diphosphate + H2O
- EC 4.2.1.175: (R)-3-(aryl)lactoyl-CoA dehydratase. (1) (R)-3-phenyllactoyl-CoA = (E)-cinnamoyl-CoA + H2O. (2) (R)-3-(4-hydroxyphenyl)lactoyl-CoA = (E)-4-coumaroyl-CoA + H2O. (3) (R)-3-(indol-3-yl)lactoyl-CoA = (E)-3-(indol-3-yl)acryloyl-CoA + H2O
- EC 4.2.1.176: L-lyxonate dehydratase. L-lyxonate = 2-dehydro-3-deoxy-L-arabinonate + H2O
- EC 4.2.1.177: (2S)-3-sulfopropanediol dehydratase. (2S)-3-sulfopropanediol = 3-oxopropane-1-sulfonate + H2O
- EC 4.2.1.178: difructose-dianhydride-III synthase. inulobiose = alpha-D-fructofuranose-beta-D-fructofuranose 2',1:2,3'-dianhydride + H2O
- EC 4.2.1.179: difructose-anhydride-I synthase. bis-D-fructose 2',1:2,1'-dianhydride + H2O = inulobiose
- EC 4.2.1.180: (E)-benzylidenesuccinyl-CoA hydratase. (2S)-[(R)-hydroxy(phenyl)methyl]succinyl-CoA = (E)-2-benzylidenesuccinyl-CoA + H2O
- EC 4.2.1.181: 3-carboxymethyl-3-hydroxy-acyl-[ACP] dehydratase. a 3-carboxymethyl-3-hydroxyacyl-[ACP] = a 4-carboxy-3-alkylbut-(2E)-enoyl-[ACP] + H2O
- EC 4.2.1.182: phosphomevalonate dehydratase. (R)-5-phosphomevalonate = (2E)-3-methyl-5-phosphooxypent-2-enoate + H2O
- EC 4.2.1.183: etheroleic acid synthase. (13S)-hydroperoxy-(9Z,11E,15Z)-octadecatrienoate = etherolenate + H2O
- EC 4.2.1.184: (3S)-3-hydroxy-D-aspartate dehydratase. (3S)-3-hydroxy-D-aspartate = iminosuccinate + H2O
- EC 4.2.1.185: 6-deoxy-6-sulfo-D-galactonate dehydratase. 6-deoxy-6-sulfo-D-galactonate = 2-dehydro-3,6-dideoxy-6-sulfo-D-galactonate + H2O
- EC 4.2.1.186: 3-cyano-L-homoalanine synthase. ATP + L-glutamine = AMP + diphosphate + (2S)-2-amino-4-cyanobutanoate
- EC 4.2.1.n1: Transferred entry: 4.2.1.126 (N-acetylmuramic acid 6-phosphate etherase)
- EC 4.2.1.n2: Transferred entry: 4.2.1.134 (very-long-chain (3R)-3-hydroxyacyl-CoA dehydratase)
